Organism: Arabidopsis thaliana
Source: PlantGSEA

Genes (62):
- AT1G01660 (RING/U-box superfamily protein)
- AT1G01670 (RING/U-box superfamily protein)
- AT1G15165 (RING/FYVE/PHD zinc finger superfamily protein)
- AT1G23030 (ARM repeat superfamily protein)
- AT1G24330 (ARM repeat superfamily protein)
- AT1G56030 (RING/U-box protein)
- AT1G56040 (HEAT/U-box protein)
- AT1G67530 (ARM repeat superfamily protein)
- AT1G68940 (Armadillo/beta-catenin-like repeat family protein)
- AT1G71020 (ARM repeat superfamily protein)
- AT2G19410 (U-box domain-containing protein kinase family protein)
- AT2G45910 (U-box domain-containing protein kinase family protein)
- AT2G45920 (U-box domain-containing protein)
- AT3G49060 (U-box domain-containing protein kinase family protein)
- AT3G49810 (ARM repeat superfamily protein)
- AT3G54790 (ARM repeat superfamily protein)
- AT3G61390 (RING/U-box superfamily protein)
- AT4G25160 (U-box domain-containing protein kinase family protein)
- AT4G36550 (ARM repeat superfamily protein)
- AT5G09800 (ARM repeat superfamily protein)
- AT5G15400 (U-box domain-containing protein)
- AT5G18320 (ARM repeat superfamily protein)
- AT5G18330 (ARM repeat superfamily protein)
- AT5G18340 (ARM repeat superfamily protein)
- AT5G37490 (ARM repeat superfamily protein)
- AT5G40140 (RING/U-box superfamily protein with ARM repeat domain-containing protein)
- AT5G51270 (U-box domain-containing protein kinase family protein)
- AT5G61550 (U-box domain-containing protein kinase family protein)
- AT5G61560 (U-box domain-containing protein kinase family protein)
- AT5G62560 (RING/U-box superfamily protein with ARM repeat domain-containing protein)
- AT5G65500 (U-box domain-containing protein kinase family protein)
- AT5G65920 (ARM repeat superfamily protein)
- AT5G67340 (ARM repeat superfamily protein)
- CHIP (carboxyl terminus of HSC70-interacting protein)
- CMPG1 (CYS, MET, PRO, and GLY protein 1)
- CMPG2 (CYS, MET, PRO, and GLY protein 2)
- MAC3A (MOS4-associated complex 3A)
- MAC3B (MOS4-associated complex 3B)
- PUB12 (armadillo/beta-catenin repeat protein)
- PUB13 (plant U-box 13)
- PUB14 (plant U-box 14)
- PUB15 (Plant U-Box 15)
- PUB17 (plant U-box 17)
- PUB18 (plant U-box 18)
- PUB19 (ARM repeat superfamily protein)
- PUB22 (plant U-box 22)
- PUB23 (plant U-box 23)
- PUB24 (E3 ubiquitin-protein ligase PUB24-like protein)
- PUB25 (plant U-box 25)
- PUB26 (plant U-box 26)
- PUB29 (plant U-box 29)
- PUB38 (plant U-box 38)
- PUB39 (PLANT U-BOX 39)
- PUB4 (RING/U-box superfamily protein with ARM repeat domain-containing protein)
- PUB43 (ARM repeat superfamily protein)
- PUB45 (plant U-box 45)
- PUB49 (plant U-box 49)
- PUB54 (plant U-box 54)
- PUB8 (plant U-box 8)
- PUB9 (plant U-box 9)
- SAUL1 (senescence-associated E3 ubiquitin ligase 1)
- SAUR21 (ARM repeat superfamily protein)

Gene list: E3_UBOX_DOMAIN-CONTAINING_FAMILY
E3 - Ubox domain-containing family
Collection: other
